A biochemical reaction

## Equation
Pregnenolone + 3'-Phosphoadenylyl sulfate <=> 3beta-Hydroxypregn-5-en-20-one sulfate + Adenosine 3',5'-bisphosphate

## Compounds
- 3'-Phosphoadenylyl sulfate (C00053, C10H15N5O13P2S)
- Adenosine 3',5'-bisphosphate (C00054, C10H15N5O10P2)
- Pregnenolone (C01953, C21H32O2)
- 3beta-Hydroxypregn-5-en-20-one sulfate (C18044, C21H32O5S)

## Substrate-product pairs
- 3'-Phosphoadenylyl sulfate / Adenosine 3',5'-bisphosphate (RC00007)
- Pregnenolone / 3beta-Hydroxypregn-5-en-20-one sulfate (RC00231)

## Pathways
- Steroid hormone biosynthesis (map00140)
- Metabolic pathways (map01100)

The reaction described above: 3'-phosphoadenylyl-sulfate:pregnenolone sulfotransferase
KEGG reaction R08978

## Enzymes
- bile-salt sulfotransferase (EC 2.8.2.14)
- alcohol sulfotransferase (EC 2.8.2.2)

## Orthologs
- alcohol sulfotransferase (SULT2B, K01015): human SULT2B1

## Comment
- 3-hydroxysteroid sulfotransferase
